Reaction: AH2 + an aldehyde = A + a primary alcohol
Not balanced or not checked.
Compounds:
- AH2 (MNXM1105763; chebi:17499), H4*, charge 0, SMILES [H][*]([H])([H])[H]
- an aldehyde (MNXM277; chebi:17478), CHO*, charge 0, SMILES [*]C=O
- A (MNXM35; chebi:13193), H4*, charge 0, SMILES [H][*]([H])([H])[H]
- a primary alcohol (MNXM730353; chebi:15734), CH3O*, charge 0, SMILES [*]CO

The same reaction in each source database:
- Rhea: a primary alcohol + A = an aldehyde + AH2

Names: alkan-1-ol dehydrogenase (acceptor)
EC numbers: 1.1.99.20 (alkan-1-ol dehydrogenase (acceptor))
Source identifiers: Rhea 14685
MetaNetX MNXR165680
